N(2)-(1-hydroxy-2-oxoethyl)-GDP (cpd38120) in ModelSEED biochemistry

formula C12H14N5O13P2, charge -3; SMILES O=CC(O)N=c1[nH]c(=O)c2ncn([C@@H]3O[C@H](COP(=O)([O-])OP(=O)([O-])[O-])[C@@H](O)[C@H]3O)c2[nH]1; InChIKey QDSKEQBPIYYJRK-VXSOYKKHSA-K

ChEBI 141574

Consumed in:
- N(2)-(1-hydroxy-2-oxoethyl)-GDP => GDP + Glyoxal (rxn54249)
- H2O + N(2)-(1-hydroxy-2-oxoethyl)-GDP => GDP + H+ + Glycolate (rxn54258)